OR52W1 (olfactory receptor, family 52, subfamily W, member 1)
Signalling relations curated in SPIKE. Organism: Homo sapiens.

- Member of: Olfactory receptors-F52 (family)